# SMN complex 5

Organism: Homo sapiens

## Subunits
Probable ATP-dependent RNA helicase DDX20 (DDX20, UniProt Q9UHI6), EC 3.6.4.13. The SMN complex plays an essential role in spliceosomal snRNP assembly in the cytoplasm and is required for pre-mRNA splicing in the nucleus. It may also play a role in the metabolism of snoRNPs.
Gem-associated protein 4 (GEMIN4, UniProt P57678). The SMN complex plays a catalyst role in the assembly of small nuclear ribonucleoproteins (snRNPs), the building blocks of the spliceosome. Thereby, plays an important role in the splicing of cellular pre-mRNAs. Most spliceosomal snRNPs contain a common set of Sm proteins SNRPB, SNRPD1, SNRPD2, SNRPD3, SNRPE, SNRPF and SNRPG that assemble in a heptameric protein ring on the Sm site of the small nuclear RNA to form the core snRNP. In the cytosol, the Sm proteins SNRPD1, SNRPD2, SNRPE, SNRPF and SNRPG are trapped in an inactive 6S pICln-Sm complex by the chaperone CLNS1A that controls the assembly of the core snRNP. Dissociation by the SMN complex of CLNS1A from the trapped Sm proteins and their transfer to an SMN-Sm complex triggers the assembly of core snRNPs and their transport to the nucleus.
Gem-associated protein 5 (GEMIN5, UniProt Q8TEQ6). The SMN complex plays a catalyst role in the assembly of small nuclear ribonucleoproteins (snRNPs), the building blocks of the spliceosome. Thereby, plays an important role in the splicing of cellular pre-mRNAs. Most spliceosomal snRNPs contain a common set of Sm proteins SNRPB, SNRPD1, SNRPD2, SNRPD3, SNRPE, SNRPF and SNRPG that assemble in a heptameric protein ring on the Sm site of the small nuclear RNA to form the core snRNP. In the cytosol, the Sm proteins SNRPD1, SNRPD2, SNRPE, SNRPF and SNRPG are trapped in an inactive 6S pICln-Sm complex by the chaperone CLNS1A that controls the assembly of the core snRNP. Dissociation by the SMN complex of CLNS1A from the trapped Sm proteins and their transfer to an SMN-Sm complex triggers the assembly of core snRNPs and their transport to the nucleus. GEMIN5 acts as the snRNA-binding protein of the SMN complex.
Gem-associated protein 6 (GEMIN6, UniProt Q8WXD5). The SMN complex plays a catalyst role in the assembly of small nuclear ribonucleoproteins (snRNPs), the building blocks of the spliceosome. Thereby, plays an important role in the splicing of cellular pre-mRNAs. Most spliceosomal snRNPs contain a common set of Sm proteins SNRPB, SNRPD1, SNRPD2, SNRPD3, SNRPE, SNRPF and SNRPG that assemble in a heptameric protein ring on the Sm site of the small nuclear RNA to form the core snRNP. In the cytosol, the Sm proteins SNRPD1, SNRPD2, SNRPE, SNRPF and SNRPG are trapped in an inactive 6S pICln-Sm complex by the chaperone CLNS1A that controls the assembly of the core snRNP. Dissociation by the SMN complex of CLNS1A from the trapped Sm proteins and their transfer to an SMN-Sm complex triggers the assembly of core snRNPs and their transport to the nucleus.
Gem-associated protein 7 (GEMIN7, UniProt Q9H840). The SMN complex plays a catalyst role in the assembly of small nuclear ribonucleoproteins (snRNPs), the building blocks of the spliceosome. Thereby, plays an important role in the splicing of cellular pre-mRNAs. Most spliceosomal snRNPs contain a common set of Sm proteins SNRPB, SNRPD1, SNRPD2, SNRPD3, SNRPE, SNRPF and SNRPG that assemble in a heptameric protein ring on the Sm site of the small nuclear RNA to form the core snRNP. In the cytosol, the Sm proteins SNRPD1, SNRPD2, SNRPE, SNRPF and SNRPG are trapped in an inactive 6S pICln-Sm complex by the chaperone CLNS1A that controls the assembly of the core snRNP. Dissociation by the SMN complex of CLNS1A from the trapped Sm proteins and their transfer to an SMN-Sm complex triggers the assembly of core snRNPs and their transport to the nucleus.
Gem-associated protein 2 (GEMIN2, UniProt O14893). The SMN complex plays a catalyst role in the assembly of small nuclear ribonucleoproteins (snRNPs), the building blocks of the spliceosome. Thereby, plays an important role in the splicing of cellular pre-mRNAs. Most spliceosomal snRNPs contain a common set of Sm proteins SNRPB, SNRPD1, SNRPD2, SNRPD3, SNRPE, SNRPF and SNRPG that assemble in a heptameric protein ring on the Sm site of the small nuclear RNA to form the core snRNP. In the cytosol, the Sm proteins SNRPD1, SNRPD2, SNRPE, SNRPF and SNRPG are trapped in an inactive 6S pICln-Sm complex by the chaperone CLNS1A that controls the assembly of the core snRNP. Dissociation by the SMN complex of CLNS1A from the trapped Sm proteins and their transfer to an SMN-Sm complex triggers the assembly of core snRNPs and their transport to the nucleus.
Survival motor neuron protein (SMN1, UniProt Q16637). The SMN complex plays a catalyst role in the assembly of small nuclear ribonucleoproteins (snRNPs), the building blocks of the spliceosome. Thereby, plays an important role in the splicing of cellular pre-mRNAs. Most spliceosomal snRNPs contain a common set of Sm proteins SNRPB, SNRPD1, SNRPD2, SNRPD3, SNRPE, SNRPF and SNRPG that assemble in a heptameric protein ring on the Sm site of the small nuclear RNA to form the core snRNP. In the cytosol, the Sm proteins SNRPD1, SNRPD2, SNRPE, SNRPF and SNRPG are trapped in an inactive 6S pICln-Sm complex by the chaperone CLNS1A that controls the assembly of the core snRNP. Dissociation by the SMN complex of CLNS1A from the trapped Sm proteins and their transfer to an SMN-Sm complex triggers the assembly of core snRNPs and their transport to the nucleus. Ensures the correct splicing of U12 intron-containing genes that may be important for normal motor and proprioceptive neurons development. May also play a role in the metabolism of small nucleolar ribonucleoprotein (snoRNPs).